# IolR regulon

Organism: Lactobacillus rhamnosus GG
Source: RegPrecise 3
Regulator type: Transcription factor
Regulation mode: repressor
Size: 10 genes in 2 operons
Method: comparative genomics reconstruction; positions are relative to the first gene's start codon

Regulated operons:
Operon iolR
  Site: AAACATGGTCA-(0)-TAATATGTCCA at -83 (score -0.4)
  iolR (LGG_00260): Myo-inositol catabolism transcriptional regulator IolR, DeoR family
Operon iolT-iolA-iolB-iolC-iolD-iolG-iolG-iolE-iolJ
  Site: TGAACATCTAA-(0)-TGATTAAATTA at -136 (score 8.5)
  iolT (LGG_00261): Myo-inositol transport protein IolT
  iolA (LGG_00262): Methylmalonate semialdehyde acylating dehydrogenase (EC 1.2.1.27)
  iolB (LGG_00263): Myo-inositol catabolism isomerase protein IolB
  iolC (LGG_00264): 5-dehydro-2-deoxygluconokinase (EC 2.7.1.92)
  iolD (LGG_00265): Myo-inositol catabolism protein IolD
  iolG (LGG_00266): Myo-inositol 2-dehydrogenase (EC 1.1.1.18)
  iolG (LGG_00267): Myo-inositol 2-dehydrogenase (EC 1.1.1.18)
  iolE (LGG_00268): Inosose dehydratase (EC 4.2.1.44)
  iolJ (LGG_00269): 6-phospho-5-dehydro-2-deoxy-D-gluconate aldolase (EC 4.1.2.29)

Biological process: Inositol utilization
Effector: 2-deoxy-5-keto-D-gluconate 6-phosphate
Regulator family: DeoR
Regulator locus tag: LGG_00260
Regulog: IolR - Lactobacillaceae
